Reaction: H2O + Maltulose 6'-phosphate <-> alpha-D-Glucose 6-phosphate + D-Fructose (SABIO-RK)

Clostridium acetobutylicum: maltose-6'-phosphate glucosidase (EC 3.2.1.122), malH (Q97LM4). Source: Genes malh and pagl of Clostridium acetobutylicum ATCC 824 encode NAD+- and Mn2+-dependent phospho-alpha-glucosidase(s) (PMID 14570887).
  Maltulose 6'-phosphate + H2O => D-Fructose + alpha-D-Glucose 6-phosphate; activated by 1,4-Dithiothreitol; cofactor NAD+, Mn2+; rate law Michaelis-Menten; recombinant; pH 7.5, 37 °C; Km(Maltulose 6'-phosphate) 0.00111 M, concentration(1,4-Dithiothreitol) 0.02 M, concentration(Mn2+) 0.001 M, Vmax 1.083e-05 mol s^-1 g^-1, concentration(unknown compound) 0.05 to 0.15 mg/ml, concentration(NAD+) 0.001 M, concentration(Maltulose 6'-phosphate) 0.0002 to 0.003 M
Klebsiella pneumoniae: maltose-6'-phosphate glucosidase (EC 3.2.1.122).
  Maltulose 6'-phosphate + H2O => alpha-D-Glucose 6-phosphate + D-Fructose; recombinant; pH 7.5; concentration(Maltulose 6'-phosphate) 0.0002 to 0.004 M, concentration(Mn2+) 0.001 M, Vmax 1.917e-05 ± 8.333e-07 mol s^-1 g^-1, Km(Maltulose 6'-phosphate) 0.0012 ± 0.00012 M, concentration(NAD+) 0.001 M, concentration(unknown compound) 0.045 mg/ml